Pathway figure: Curcumin inhibits oxidative stress and ameliorates inflammatory pathways
Paper: The Modulatory Effects of Curcumin on the Gut Microbiota: A Potential Strategy for Disease Treatment and Health Promotion. Junwen Zhu, et al. Microorganisms. 2024 Apr;12(4). PMC11052165, F4
Automatic matches of the figure's words to Homo sapiens gene names (unchecked): GABPA, NFE2L2, KEAP1, CHUK, IKBKB, IKBKG, IKBKE, TBK1, NFKB1, TLR4, MAPK3, MAPK1, MAPK11, MAPK12, MAPK13, MAPK14, MAPK8, MAPK9, MAPK10, CRK, AIMP2, GRAP2, AHSA1, POLDIP2, FOS, FOSB, JUN, JUNB, JUND

Caption: Curcumin inhibits oxidative stress and ameliorates inflammatory pathways. CUR can promote the disassembly of the Nrf2-Keap1 complex and activate the expression of Nrf2/ARE transcripts to exert its antioxidant effect. CUR also regulates inflammatory factors through the upregulation of PPARγ, which indirectly inhibits NF-κB expression. However, CUR was able to inhibit NF-κB transcription directly with TLR4 receptor mediated inhibition, and TLR4 directly regulated the MAPK signaling pathway to inhibit the release of pro-inflammatory factors, which ultimately achieved the purpose of alleviating inflammation
